MAN1C1: pathway-derived functional interactions
Reactome functional interaction network. Organism: Homo sapiens.

MAN1C1 acts on [activation] MAN2C1.
MAN1C1 is functionally linked, without direction, to [same reaction] MAN2A2, MAN2B1.